Pathway figure: FabQ, a Dual-Function Dehydratase/Isomerase, Circumvents the Last Step of the Classical Fatty Acid Synthesis Cycle
Paper: FabQ, a Dual-Function Dehydratase/Isomerase, Circumvents the Last Step of the Classical Fatty Acid Synthesis Cycle. Hongkai Bi, et al. Chem Biol. ;20(9):1157-1167. PMC4562794, F1

Caption: (A) In E. coli, the branch point between SFA/UFA synthesis occurs at the level of the ten carbon intermediate. Both FabA and FabZ can catalyze the dehydration of 3-hydroxydecanoyl-ACP to trans-2-decenoyl-ACP (), whereas only FabA can isomerize the double bond to cis-3-decenoyl-ACP (; ). SFA biosynthesis proceeds by the action of FabI on the trans-2 intermediate followed by further elongation cycles initiated by a long-chain 3-oxoacyl-ACP synthase (either FabB or FabF). UFA synthesis requires FabB to elongate cis-3-decenoyl-ACP () and thereby initiate the elongation cycles that form the major long-chain unsaturated fatty acids, C16:1Δ9c and C18:1Δ11c ().(B) In A. viridans, UFA synthesis proceeds from a pathway branch at the 3-hydroxydodecanoyl-ACP stage. FabQ dehydrates 3-hydroxydodecanoyl-ACP to trans-2-dodecenoyl-ACP and isomerizes a portion of this intermediate to cis-3-dodecenoyl-ACP. FabF is required for the subsequent elongation of cis-3-dodecenoyl-ACP to produce the long-chain unsaturated fatty acids. SFA are formed by the action of the FabK enoyl-ACP reductase followed by further elongation cycles initiated by FabF.See also .
